One subsystem of iNRG857_1313, a genome-scale metabolic model of Escherichia coli O83:H1 str. NRG 857C: 20 reactions and 5 genes.

- Deoxyribose [extracellular space] <=> Deoxyribose [periplasm]. Deoxyribose transport via diffusion extracellular to periplasm, encoded by NRG857_01310 or NRG857_06915 or NRG857_11240. MetaNetX MNXR97783.
- Oxaloacetate [extracellular space] <=> Oxaloacetate [periplasm]. Oxaloacetate transport via diffusion extracellular to periplasm (EC 5.3.2.2), encoded by NRG857_06915 or NRG857_01310 or NRG857_11240. MetaNetX MNXR102100.
- Tetrathionate [extracellular space] <=> Tetrathionate [periplasm]. Tetrathionate transport via diffusion extracellular to periplasm, encoded by NRG857_01310 or NRG857_06915 or NRG857_11240. MetaNetX MNXR104796.
- 3-Phospho-D-glycerate [extracellular space] <=> 3-Phospho-D-glycerate [periplasm]. 3 Phospho D glycerate transport via diffusion extracellular to periplasm, encoded by NRG857_01310 or NRG857_06915 or NRG857_11240. MetaNetX MNXR94974.
- D-Tagatose [extracellular space] <=> D-Tagatose [periplasm]. D Tagatose transport via diffusion extracellular to periplasm, encoded by NRG857_01310 or NRG857_06915 or NRG857_11240. MetaNetX MNXR104707.
- Cis-Aconitate [extracellular space] <=> Cis-Aconitate [periplasm]. Cisaconitat transport via diffusion extracellular to periplasm, encoded by NRG857_01310 or NRG857_06915 or NRG857_11240. MetaNetX MNXR95381.
- Aminoimidazole-riboside [extracellular space] <=> Aminoimidazole-riboside [periplasm]. Aminoimidazole riboside transport via diffusion extracellular to periplasm, encoded by NRG857_01310 or NRG857_06915 or NRG857_11240. MetaNetX MNXR95648.
- 2-Aminoethylphosphonate [extracellular space] <=> 2-Aminoethylphosphonate [periplasm]. AEP transport via diffusion extracellular to periplasm, encoded by NRG857_01310 or NRG857_06915 or NRG857_11240. MetaNetX MNXR95499.
- Salmochelin-SX [extracellular space] <=> Salmochelin-SX [periplasm]. Salmochelin SX via diffusion extracellular to periplasm, encoded by NRG857_01310 or NRG857_06915 or NRG857_11240. MetaNetX MNXR104262.
- D-Glycerate 2-phosphate [extracellular space] <=> D-Glycerate 2-phosphate [periplasm]. D Glycerate 2 phosphate transport via diffusion extracellular to periplasm, encoded by NRG857_01310 or NRG857_06915 or NRG857_11240. MetaNetX MNXR94826.
- Formamide [extracellular space] <=> Formamide [periplasm]. Formamide transport via diffusion extracellular to periplasm, encoded by NRG857_01310 or NRG857_06915 or NRG857_11240. MetaNetX MNXR99611.
- Cellobiose [extracellular space] <=> Cellobiose [periplasm]. Cellobiose transport transport via diffusion extracellular to periplasm, encoded by NRG857_01310 or NRG857_04245 or NRG857_06915 or NRG857_11240. MetaNetX MNXR96760.
- Cellobiose [periplasm] => Cellobiose [cytosol]. Cellobiose transport via permease, encoded by NRG857_07570. MetaNetX MNXR96760.
- 3 Hydroxyphenylacetic acid [extracellular space] <=> 3 Hydroxyphenylacetic acid [periplasm]. 3 hydroxyphenylacetic acid transport via diffusion extracellular to periplasm, encoded by NRG857_01310 or NRG857_04245 or NRG857_06915 or NRG857_11240. MetaNetX MNXR94986.
- D Galactosamine [extracellular space] <=> D Galactosamine [periplasm]. D Galactosamine transport transport via diffusion extracellular to periplasm, encoded by NRG857_01310 or NRG857_04245 or NRG857_06915 or NRG857_11240. MetaNetX MNXR99933.
- Salicin [extracellular space] <=> Salicin [periplasm]. Salicin transport transport via diffusion extracellular to periplasm, encoded by NRG857_01310 or NRG857_04245 or NRG857_06915 or NRG857_11240. MetaNetX MNXR104264.
- Salicin [periplasm] => Salicin [cytosol]. Salicin transport via permease, encoded by NRG857_07570. MetaNetX MNXR104264.
- Raffinose [extracellular space] <=> Raffinose [periplasm]. Raffinose transport transport via diffusion extracellular to periplasm, encoded by NRG857_01310 or NRG857_04245 or NRG857_06915 or NRG857_11240. MetaNetX MNXR103418.
- Isocitrate [extracellular space] <=> Isocitrate [periplasm]. Citrate transport via diffusion extracellular to periplasm, encoded by NRG857_01310 or NRG857_06915 or NRG857_11240. MetaNetX MNXR100788.
- L Cystine [extracellular space] <=> L Cystine [periplasm]. L cystine transport via diffusion extracellular to periplasm, encoded by NRG857_01310 or NRG857_06915 or NRG857_11240. MetaNetX MNXR97004.

Subsystem: Transport Outer Membrane Porin